The 12/15Lipoxygenase as an emerging therapeutic target for Alzheimer's disease
The 12/15Lipoxygenase as an emerging therapeutic target for Alzheimer's disease. Yash B. Joshi, et al. Trends Pharmacol Sci. ;36(3):181-186. PMC4355395, F4

12/15Lipoxygenase (12/15LO) modulates Aβ production through the β-secretase by acting on the transcription factor Sp1. 12/15LO also modulates tau phosphorylation by acting on cdk5 and SAPK/JNK. As an end result, overexpression of 12/15 LO protein exacerbates the Alzheimer’ disease (AD) phenotype, while its knockout of pharmacological inhibition ameliorates synaptic dysfunction, memory impairments and cognitive decline in mouse models of the disease. Direct modulation of 12/15LO by PD146176 has demonstrated success in mitigating its effects on the AD phenotype.

Text mining of the figure suggests these Homo sapiens genes: APP, CDK5, SP1
